Asgr2: innate immunity interactions
Curated in InnateDB. Organism: Mus musculus.

- Asgr2 interacts with Irf8 (physical association; Asgr2 dna). chromatin immunoprecipitation array, macrophage, ascites, PMID 21731497